Regulon: MleR regulon
Species: Streptococcus gordonii str. Challis substr. CH1
Database: RegPrecise 3
Biological process: Malate utilization
Effector: L-malate
Regulator family: LysR
Regulator locus tag: SGO_0370
Regulog: MleR - Streptococcaceae
Regulator type: Transcription factor
Regulation mode: activator
Size: 3 genes in 2 operons
Method: comparative genomics reconstruction; positions are relative to the first gene's start codon

Regulated operons:
- mleS-mleP. Site: TTAAATGATATTTAT at -302 (score 5.3). Genes: mleS (SGO_0372): Malolactic enzyme; mleP (SGO_0373): Malate permease.
- mleR. Site: ATCAAATTTATTTAT at -63 (score 5.2). Genes: mleR (SGO_0370): Malate utilization transcrtional regulator MleR, LysR family.
